Detoxification
Organism: Homo sapiens
Source: UniProt keyword, keyword

Members (6):
AKR7A3, EPHX1, EPHX2, GLYAT, INMT, SLC22A8